polycystin 2L1
KEGG ortholog K04990
Symbol: PKD2L1

## Pathways
Taste transduction (map04742)

## Functional classification
KEGG Orthology (KO) > Brite Hierarchies > Protein families: signaling and cellular processes > Cilium and associated proteins
KEGG Orthology (KO) > Brite Hierarchies > Protein families: signaling and cellular processes > Ion channels
Cilium and associated proteins > Primary cilia and associated proteins > Other primary cilia associated proteins
Ion channels > Voltage-gated cation channels > Transient receptor potential channel (TRP)

## Genes in model organisms
Homo sapiens (human): PKD2L1
Mus musculus (house mouse): Pkd2l1
Rattus norvegicus (rat): Pkd2l1
Danio rerio (zebrafish): pkd2l1

## Cross-references
GO: 0015269 0033040
TC: 1.A.5.1.3 1.A.5.2.2

## References
Ishimaru Y et al. Interaction between PKD1L3 and PKD2L1 through their transmembrane domains is required for localization of PKD2L1 at taste pores in taste cells of circumvallate and foliate papillae. FASEB J 24:4058-67 (2010) doi:10.1096/fj.10-162925
